4-hydroxybutanoyl-CoA dehydratase (EC 4.2.1.120): catalytic mechanism

4-hydroxybutyryl-CoA dehydratase (4-BUDH) catalyses the dehydration of 4-hydroxybutanoyl-CoA to crotonyl-CoA, as well as the isomerisation of vinylacetyl-CoA to crotonyl-CoA. The reaction is mechanistically the most demanding step in the fermentation of gamma-aminobutyrate to ammonia, acetate and butyrate by Clostridium aminobutyricum.
Reference protein: 4-hydroxybutyryl-CoA dehydratase/vinylacetyl-CoA-Delta-isomerase, abfD (P55792) of Clostridium aminobutyricum
Reaction: 4-hydroxybutyryl-CoA(4-) (CHEBI:58574) => water (CHEBI:15377) + crotonoyl-CoA(4-) (CHEBI:57332)

Mechanism proposal 1 (rating 2 of 3): 4-BUDH utilises an oxidised FAD quinone to carry out radical formation. This lowers the pKa of the C3 hydrogen, thus activating the usually unreactive C3-H bond. His 292 acts as a general base to enolise 4-hydroxybutanoyl-CoA by abstraction of the C2-proR-hydrogen. FAD removes an electron from the enolate oxygen to create the enoxy radical. The FAD-. semiquinone radical anion abstracts the substrate's C3-proS-hydrogen. The substrate is now a ketyl radical anion with the hydroxy group coordinated to an iron in the Fe-S cluster. This polarises the hydroxy group and enables the ketyl radical anion to eliminate water, with the extra proton coming from the FADH. semiquinone (i.e. the proton that was removed from C3 by FAD-.). The dienoxy radical produced undergoes one electron reduction by FAD-. to yield a dienolate. Glu455 donates a proton to C4 of the dienolate to yield the product.
Step 1. His292 abstracts a proton from C2 this causes enolisation.
Step 2. FAD abstracts an electron from the enolate oxygen forming enoxy and semiquinone radicals.
Step 3. The semiquinone anion abstracts a proton from C3, leading to the formation of a ketyl radical anion and a neutral semiquinone.
Step 4. The ketyl radical ion eliminates water at the C4 position to form a dienoxy radical, this is aided by protonation from Glu455. Thr190 and Glu257 both act to deprotonate the neutral semiquinone, reforming the semiquinone anion.
Step 5. The dienoxy radical abstracts an electron from the semiquinone forming a dienolate and quinone.
Step 6. The dienolate tautomerizes via protonation at C4 from Glu455 to form the product crotonyl-CoA. It is not clear how Glu455 is protonated between this and the previous step.
Chemical components: native state of cofactor regenerated, overall product formed, assisted keto-enol tautomerisation, radical formation, overall reactant used, proton transfer, intramolecular elimination, radical termination
References: Crystal structure of 4-hydroxybutyryl-CoA dehydratase: Radical catalysis involving a [4Fe-4S] cluster and flavin (PMID:15496473); Enzyme catalyzed radical dehydrations of hydroxy acids. (PMID:22178228)

Catalytic residues:
- Tyr296 (Tyr296 in PDB 1u8v chain A, CATH 1.20.140.10): electrostatic stabiliser, radical stabiliser
- Glu455 (Glu455 in PDB 1u8v chain A, CATH 1.20.140.10): proton donor
- Glu257 (Glu257 in PDB 1u8v chain A, CATH 2.40.110.10): proton acceptor
- Thr190 (Thr190 in PDB 1u8v chain A, CATH 2.40.110.10): proton acceptor, proton donor, proton relay
- Cys103 (Cys103 in PDB 1u8v chain A, CATH 1.10.3140.10): 
- Cys299 (Cys299 in PDB 1u8v chain A, CATH 1.20.140.10): 
- Cys99 (Cys99 in PDB 1u8v chain A, CATH 1.10.3140.10): 
- His292 (His292 in PDB 1u8v chain A, CATH 1.20.140.10): proton acceptor
